Relations of Homo sapiens SLC6A9 in HumanCyc, through Pathway Commons
The pairs below are inferred automatically from reactions and complexes. Any citations are for those, not for the pair itself.

SLC6A9 catalyses a step that follows the step catalysed by ATP1A1 [PMID 2430951, 2477373, 2559024, 2838329, 8183239, 8798450 and 10 more]; ATP1A2 [PMID 2430951, 2477373, 2559024, 2838329, 8183239, 8798450 and 10 more]; ATP1A3 [PMID 2430951, 2477373, 2559024, 2838329, 8183239, 8798450 and 10 more]; ATP1A4 [PMID 2430951, 2477373, 2559024, 2838329, 8183239, 8798450 and 10 more]; ATP1B1 [PMID 2430951, 2477373, 2559024, 2838329, 8183239, 8798450 and 10 more]; ATP1B2 [PMID 2430951, 2477373, 2559024, 2838329, 8183239, 8798450 and 10 more]; ATP1B3 [PMID 2430951, 2477373, 2559024, 2838329, 8183239, 8798450 and 10 more]; FXYD2 [PMID 2430951, 2477373, 2559024, 2838329, 8183239, 8798450 and 10 more]; NKAIN1; NKAIN2; NKAIN3; NKAIN4; SLC24A2; SLC24A3; SLC24A4; SLC24A5; SLC8A1; SLC8A2.
SLC6A9 catalyses a step that precedes the step catalysed by ALAS1 [PMID 2095458]; ALAS2 [PMID 2095458]; ATP1A1 [PMID 2430951, 2477373, 2559024, 2838329, 8183239, 8798450 and 10 more]; ATP1A2 [PMID 2430951, 2477373, 2559024, 2838329, 8183239, 8798450 and 10 more]; ATP1A3 [PMID 2430951, 2477373, 2559024, 2838329, 8183239, 8798450 and 10 more]; ATP1A4 [PMID 2430951, 2477373, 2559024, 2838329, 8183239, 8798450 and 10 more]; ATP1B1 [PMID 2430951, 2477373, 2559024, 2838329, 8183239, 8798450 and 10 more]; ATP1B2 [PMID 2430951, 2477373, 2559024, 2838329, 8183239, 8798450 and 10 more]; ATP1B3 [PMID 2430951, 2477373, 2559024, 2838329, 8183239, 8798450 and 10 more]; BAAT; FXYD2 [PMID 2430951, 2477373, 2559024, 2838329, 8183239, 8798450 and 10 more]; GARS1 [PMID 8183239, 9845349, 12690580, 16751771]; GART [PMID 2147474, 2183217, 8183239, 9845349, 11381136, 16751771 and 1 more]; GATM [PMID 3800397]; GCAT; GLYAT; GLYATL1; GLYATL2; GNMT [PMID 8183239, 9845349, 15340920, 16751771]; GSS [PMID 447639, 7646467, 8183239, 8896573, 9845349, 10369661 and 1 more]; NKAIN1; NKAIN2; NKAIN3; NKAIN4; SHMT1 [PMID 8505317].
SLC6A9 catalyses a step that precedes the step catalysed by SHMT2 [PMID 8999870]; SLC24A2; SLC24A3; SLC24A4; SLC24A5 [PMID 8183239, 9845349, 16751771, 18166528, 23010199, 23364476]; SLC32A1; SLC8A1; SLC8A2.
SLC6A9 controls transport of the chemical glycine zwitterion [PMID 8183239, 9845349, 16751771]; sodium(1+) [PMID 8183239, 9845349, 16751771].